Reaction: S-Adenosyl-L-methionine + 7-Methylxanthine <-> S-Adenosyl-L-homocysteine + Theobromine (SABIO-RK)

Camellia assamica: Methyltransferases (EC 2.1.1), TCS (A0A6C0WW36). Source: Identification and characterization of N9-methyltransferase involved in converting caffeine into non-stimulatory theacrine in tea (PMID 32193380).
  7-Methylxanthine + S-Adenosyl-L-methionine => Theobromine + S-Adenosyl-L-homocysteine; tissue leaf
Camellia sinensis: caffeine synthase (EC 2.1.1.160), TCS1 (Q9FZN8). Source: Purification and characterization of caffeine synthase from tea leaves (PMID 10364410).
  7-Methylxanthine + S-Adenosyl-L-methionine => Theobromine + S-Adenosyl-L-homocysteine; tissue leaf; rate law Michaelis-Menten; pH 8.5; specific enz. activity 2.7e-06 katal g^-1, Km(7-Methylxanthine) 0.000186 M, concentration(S-Adenosyl-L-methionine) 5e-05 M
Coffea arabica: theobromine synthase (EC 2.1.1.159), MXMT1 (Q9AVJ9). Source: 7-Methylxanthine methyltransferase of coffee plants. Gene isolation and enzymatic properties (PMID 11108716).
  7-Methylxanthine + S-Adenosyl-L-methionine => S-Adenosyl-L-homocysteine + Theobromine; rate law Michaelis-Menten; recombinant; pH 8.3, 27 °C; Vmax 1.19e-07 mol s^-1 g^-1, Km(7-Methylxanthine) 5e-05 M, concentration(unknown compound) 0.002 mg/ml, concentration(7-Methylxanthine) 0 to 0.0002 M
  S-Adenosyl-L-methionine + 7-Methylxanthine => S-Adenosyl-L-homocysteine + Theobromine; rate law Michaelis-Menten; recombinant; pH 8.3, 27 °C; concentration(unknown compound) 0.002 mg/ml, Km(S-Adenosyl-L-methionine) 1.19e-05 M, Vmax 1.323e-07 mol s^-1 g^-1
Coffea arabica: caffeine synthase (EC 2.1.1.160).
  7-Methylxanthine + S-Adenosyl-L-methionine => S-Adenosyl-L-homocysteine + Theobromine; rate law Michaelis-Menten; recombinant; pH 8.5; Km(7-Methylxanthine) 7.51e-05 M, concentration(S-Adenosyl-L-methionine) 5e-05 M
  S-Adenosyl-L-methionine + 7-Methylxanthine => S-Adenosyl-L-homocysteine + Theobromine; rate law Michaelis-Menten; recombinant; pH 8.5; concentration(S-Adenosyl-L-methionine) 5e-05 M, Km(7-Methylxanthine) 0.0001256 M